(R)-3-hydroxy-(11Z)-octadecenoyl-CoA = (2E,11Z)-octadecadienoyl-CoA + H2O
Rhea reaction RHEA:39687

Left side:
- (R)-3-hydroxy-(11Z)-octadecenoyl-CoA [(3R,11Z)-3-hydroxyoctadecenoyl-CoA(4−)]: CHEBI:76557; formula C39H64N7O18P3S, charge -4; SMILES CCCCCC/C=C\CCCCCCC[C@@H](O)CC(=O)SCCNC(=O)CCNC(=O)[C@H](O)C(C)(C)COP(=O)([O-])OP(=O)([O-])OC[C@H]1O[C@@H](n2cnc3c(N)ncnc32)[C@H](O)[C@@H]1OP(=O)([O-])[O-]
Right side:
- (2E,11Z)-octadecadienoyl-CoA [(2E,11Z)-octadecadienoyl-CoA(4−)]: CHEBI:76558; formula C39H62N7O17P3S, charge -4; SMILES CCCCCC/C=C\CCCCCCC/C=C/C(=O)SCCNC(=O)CCNC(=O)[C@H](O)C(C)(C)COP(=O)([O-])OP(=O)([O-])OC[C@H]1O[C@@H](n2cnc3c(N)ncnc32)[C@H](O)[C@@H]1OP(=O)([O-])[O-]
- H2O [water]: CHEBI:15377; formula H2O, charge 0; SMILES O
Reaction SMILES (left to right): CCCCCC/C=C\CCCCCCC[C@@H](O)CC(=O)SCCNC(=O)CCNC(=O)[C@H](O)C(C)(C)COP(=O)([O-])OP(=O)([O-])OC[C@H]1O[C@@H](N2C=NC3=C2N=CN=C3N)[C@H](O)[C@@H]1OP(=O)([O-])[O-]>>CCCCCC/C=C\CCCCCCC/C=C/C(=O)SCCNC(=O)CCNC(=O)[C@H](O)C(C)(C)COP(=O)([O-])OP(=O)([O-])OC[C@H]1O[C@@H](N2C=NC3=C2N=CN=C3N)[C@H](O)[C@@H]1OP(=O)([O-])[O-].[H]O[H]
Status: approved, chemically balanced.
Gene Ontology function: GO:0080023 (2E)-enoyl-CoA hydratase activity
Specific form of: a (3R)-3-hydroxyacyl-CoA = a (2E)-enoyl-CoA + H2O (RHEA:26526)

Literature: PMID:18554506
